MNXR114852: protein N-terminal asparagine amidohydrolase

Reaction: L-Asparaginyl-protein (MNXM168097) + H(+) (MNXM1) + H2O (WATER) = NH4(+) (MNXM729302) + L-Aspartyl-protein (MNXM729806)
Mass and charge balanced.
Compounds:
- L-Asparaginyl-protein (MNXM168097; keggC:C21465), C8H12N4O5*2, charge 0, SMILES [*][C@H](NC(=O)[C@H]([*])NC(=O)[C@@H](N)CC(N)=O)C(=O)O
- H(+) (MNXM1; mnx:PROTON), H, charge 1, SMILES [H+]
- H2O (WATER; mnx:WATER), H2O, charge 0, SMILES [H]O[H]
- NH4(+) (MNXM729302; chebi:28938), H4N, charge 1, SMILES [H][N+]([H])([H])[H]
- L-Aspartyl-protein (MNXM729806; keggC:C21458), C8H11N3O6*2, charge 0, SMILES [*][C@H](NC(=O)[C@H]([*])NC(=O)[C@@H](N)CC(=O)O)C(=O)O
EC numbers: 3.5.1.121 (protein N-terminal asparagine amidohydrolase)

The same reaction in each source database:
- KEGG R11559 (protein N-terminal asparagine amidohydrolase): L-Asparaginyl-protein + H2O <=> L-Aspartyl-protein + Ammonia
